Curated model of A. baumannii ATCC 19606 (BioModels MODEL2406250008): Nitrogen metabolism; rn01120 Microbial metabolism in diverse environments
Organism: Acinetobacter baumannii ATCC 19606 = CIP 70.34 = JCM 6841
2 reactions and 2 genes.

reaction | equation | compartment | EC | gene rule | PMID
ammonia:NAD+ oxidoreductase | Nitrite + 3 NADH + 3 H+ => 3 NAD+ + Ammonia + 2 H2O | cytoplasm | 1.7.1.4, 1.7.1.15 | PROKKA_02616 and PROKKA_02617 | -
ammonia:NADP+ oxidoreductase | Nitrite + 3 NADPH + 3 H+ => 3 NADP+ + Ammonia + 2 H2O | cytoplasm | 1.7.1.4 | PROKKA_02616 | -